Schematic for overactivated hexosamine biosynthesis pathway (HBP) in chronic virus-infected cells which results in enhanced HA biosynthesis
SARS-CoV-2 and Glutamine: SARS-CoV-2 Triggered Pathogenesis via Metabolic Reprograming of Glutamine in Host Cells. Shiv Bharadwaj, et al. Front Mol Biosci. 2020;7:627842. PMC7873863, F5

Automatic matches of the figure's words to Homo sapiens gene names (unchecked): GFPT1, GFPT2, OGT
